A biosynthetic gene cluster
Organism: Aspergillus westerdijkiae (NCBI taxon 357447)
Biosynthetic class: PKS
Locus: MW526246.1, positions 1-27735
Annotation: completeness unknown, quality questionable.

Genes, in cluster order
- oatA (QTX15955.1): polyketide synthase. predicted role: biosynthetic; domain order PKS_KS(Iterative-KS) - PKS_AT - PKS_DH - cMT - PKS_ER - PKS_KR - PKS_PP
- otaB (QTX15956.1): nonribosomal peptide synthase. predicted role: biosynthetic; domain order AMP-binding - PP-binding - Condensation_DCL - AMP-binding
- otaC (QTX15957.1): cytochrome P450 monooxygenase. predicted role: biosynthetic, additional; domains p450
- otaR (QTX15958.1): bZIP transcription factor
- otaD (QTX15959.1): halogenase. predicted role: biosynthetic, additional; domains Trp_halogenase

References: PMID 33652337

This cluster makes ochratoxin A (MIBiG BGC0002598).

Compounds
- ochratoxin A: SMILES C[C@@H]1CC2=C(C=C(C(=C2C(=O)O1)O)C(=O)N[C@@H](CC3=CC=CC=C3)C(=O)O)Cl; database ids npatlas:NPA016066